UQCRC2 (Homo sapiens): relations recorded in Comparative Toxicogenomics Database
Pathway Commons computed the links between genes from records about chemicals. Many just mean that two genes share a chemical or a treatment in the cited papers.

UQCRC2 has its expression controlled by BACH1 [PMID 36096218]; BMAL1 [PMID 29061316, 30316844]; INS [PMID 28628672]; MTERF3 [PMID 35904214]; PON1 [PMID 21673326].
UQCRC2 is affected by (+)-epicatechin-3-O-gallate [PMID 29061316]; (-)-epigallocatechin 3-gallate [PMID 29061316]; 3-isobutyl-1-methyl-7H-xanthine [PMID 28628672]; 5-fluorouracil [PMID 34151400]; Aflatoxin B2 alpha [PMID 30157460]; Arsenic Trioxide [PMID 22521957]; Bisphenol B [PMID 34186270]; CD437 [PMID 12958071]; Copper [PMID 20971185]; Cuprizon [PMID 34122009]; Delta(9)-tetrahydrocannabinol [PMID 29691375, 31054322]; FR900359 [PMID 37730182]; N-methyl-4-phenylpyridinium [PMID 26102036, 35904214]; Resveratrol [PMID 23557933, 24365713, 25394648]; acrolein [PMID 32699268]; aflatoxin B1 [PMID 27153756]; alpha-pinene [PMID 32699268]; aristolochic acid A [PMID 33212167]; benzatropine [PMID 34122009]; bisphenol A [PMID 30903817, 32145629, 34186270, 37567409]; bisphenol F [PMID 28628672, 34186270]; caffeine [PMID 11793227]; chromium(6+) [PMID 22886373]; cobalt dichloride [PMID 19376846]; copper(II) sulfate [PMID 19549813].
UQCRC2 is affected by dexamethasone [PMID 28628672]; dicrotophos [PMID 28302478]; doxorubicin [PMID 29803840]; formaldehyde [PMID 23649840]; gallic acid [PMID 29061316]; gallocatechin [PMID 29061316]; hydrogen peroxide [PMID 18951874, 29061316, 30316844]; indometacin [PMID 28628672]; isotretinoin [PMID 20436886]; ivermectin [PMID 32959892]; lead(0) [PMID 36096218]; lipopolysaccharide [PMID 31059760]; methylmercury chloride [PMID 28001369]; ozone [PMID 32699268, 35430440]; paracetamol [PMID 11793227, 29067470, 31059760, 33387578]; pesticide [PMID 28396702]; polyphenol [PMID 30316844]; quinomethionate [PMID 15387888]; sodium arsenite [PMID 27908234, 29459688]; thioacetamide [PMID 11793227]; valproic acid [PMID 23179753]; volatile organic compound [PMID 32699268]; vorinostat [PMID 17593366, 20543569].